Kinetic measurements of one enzymatic reaction
Homo sapiens: 2-aminoadipate transaminase (EC 2.6.1.39). Source: 2-Aminoadipate-2-oxoglutarate aminotransferase isoenzymes in human liver: a plausible physiological role in lysine and tryptophan metabolism (PMID 8087205).
  - reverse direction; tissue liver; cofactor Pyridoxal phosphate; rate law Michaelis-Menten; pH 8, 37 °C; Vmax 1.278e-05 mol s^-1 g^-1, concentration(L-Glutamate) 0.0005 to 0.05 M, Km(L-Glutamate) 0.0014 M, concentration(2-Oxoadipate) 0.005 M, concentration(Pyridoxal phosphate) 7e-05 M
  - reverse direction; tissue liver; cofactor Pyridoxal phosphate; rate law Michaelis-Menten; pH 8, 37 °C; concentration(2-Oxoadipate) 0.001 to 0.01 M, Km(2-Oxoadipate) 0.0025 M, concentration(Pyridoxal phosphate) 7e-05 M, Vmax 1.278e-05 mol s^-1 g^-1, concentration(L-Glutamate) 0.04 M
  - forward direction; tissue liver; cofactor Pyridoxal phosphate; rate law Michaelis-Menten; pH 8, 37 °C; Vmax 1.017e-05 mol s^-1 g^-1, Km(2-Oxoglutarate) 0.0011 M, concentration(L-2-Aminoadipate) 0.04 M, concentration(Pyridoxal phosphate) 7e-05 M, concentration(2-Oxoglutarate) 0.001 to 0.01 M
  - forward direction; tissue liver; cofactor Pyridoxal phosphate; rate law Michaelis-Menten; pH 8, 37 °C; concentration(L-2-Aminoadipate) 0.0005 to 0.05 M, Vmax 1.017e-05 mol s^-1 g^-1, concentration(Pyridoxal phosphate) 7e-05 M, Km(L-2-Aminoadipate) 0.02 M, concentration(2-Oxoglutarate) 0.04 M
  - reverse direction; tissue liver; cofactor Pyridoxal phosphate; rate law Michaelis-Menten; pH 8, 37 °C; concentration(L-Glutamate) 0.0005 to 0.05 M, Vmax 3.536e-05 mol s^-1 g^-1, concentration(2-Oxoadipate) 0.005 M, Km(L-Glutamate) 0.0125 M, concentration(Pyridoxal phosphate) 7e-05 M
  - reverse direction; tissue liver; cofactor Pyridoxal phosphate; rate law Michaelis-Menten; pH 8, 37 °C; concentration(2-Oxoadipate) 0.001 to 0.01 M, concentration(Pyridoxal phosphate) 7e-05 M, concentration(L-Glutamate) 0.04 M, Km(2-Oxoadipate) 0.001 M, Vmax 3.536e-05 mol s^-1 g^-1
  - forward direction; tissue liver; cofactor Pyridoxal phosphate; rate law Michaelis-Menten; pH 8, 37 °C; concentration(L-2-Aminoadipate) 0.0005 to 0.05 M, concentration(Pyridoxal phosphate) 7e-05 M, Vmax 5.325e-05 mol s^-1 g^-1, Km(L-2-Aminoadipate) 0.00025 M, concentration(2-Oxoglutarate) 0.005 M
  - forward direction; tissue liver; cofactor Pyridoxal phosphate; rate law Michaelis-Menten; pH 8, 37 °C; concentration(2-Oxoglutarate) 0.001 to 0.01 M, Km(2-Oxoglutarate) 0.0032 M, Vmax 5.325e-05 mol s^-1 g^-1, concentration(Pyridoxal phosphate) 7e-05 M, concentration(L-2-Aminoadipate) 0.04 M
Rattus norvegicus: 2-aminoadipate transaminase (EC 2.6.1.39), Aadat (Q64602). Source: Cloning and functional expression of a soluble form of kynurenine/alpha- aminoadipate aminotransferase from rat kidney (PMID 7493966).
  - reverse direction; tissue kidney; cofactor Pyridoxal phosphate
Thermus thermophilus: 2-aminoadipate transaminase (EC 2.6.1.39), lysN (Q72LL6). Source: Dual roles of a conserved pair, Arg23 and Ser20, in recognition of multiple substrates in alpha-aminoadipate aminotransferase from Thermus thermophilus (PMID 19632206).
  - forward direction; cofactor Pyridoxal phosphate; recombinant; 45 °C; concentration(2-Oxoglutarate) 5e-05 to 0.005 M, Km(L-2-Aminoadipate) 0.00081 ± 6e-05 M, concentration(L-2-Aminoadipate) 0.0001 to 0.01 M, kcat 6.7 ± 0.1 s^-1, concentration(Pyridoxal phosphate) 0.00015 M, kcat/Km(2-Oxoglutarate) 2.2e+04 ± 1000 M^-1 s^-1, kcat/Km(L-2-Aminoadipate) 8200 ± 600 M^-1 s^-1, Km(2-Oxoglutarate) 0.0003 ± 2e-05 M
  - forward direction; cofactor Pyridoxal phosphate

Reaction: 2-Oxoglutarate + L-2-Aminoadipate <-> L-Glutamate + 2-Oxoadipate (SABIO-RK)